RHEA:45064: N-hexadecanoylethanolamine + H2O = ethanolamine + hexadecanoate

Left side:
- N-hexadecanoylethanolamine [palmitoyl ethanolamide]: CHEBI:71464; formula C18H37NO2, charge 0; SMILES CCCCCCCCCCCCCCCC(=O)NCCO
- H2O [water]: CHEBI:15377; formula H2O, charge 0; SMILES O
Right side:
- ethanolamine [ethanolaminium(1+)]: CHEBI:57603; formula C2H8NO, charge 1; SMILES [NH3+]CCO
- hexadecanoate: CHEBI:7896; formula C16H31O2, charge -1; SMILES CCCCCCCCCCCCCCCC(=O)[O-]
Reaction SMILES (left to right): CCCCCCCCCCCCCCCC(=O)NCCO.[H]O[H]>>[NH3+]CCO.CCCCCCCCCCCCCCCC(=O)[O-]
Status: approved, chemically balanced.
Gene Ontology function: GO:0047412 N-(long-chain-acyl)ethanolamine deacylase activity
Specific form of: an N-(long-chain fatty acyl)ethanolamine + H2O = a long-chain fatty acid + ethanolamine (RHEA:17505)

Enzymes curated in Swiss-Prot (12 proteins, 9 organisms):
- Arabidopsis thaliana (Mouse-ear cress): FAAH, Fatty acid amide hydrolase (Q7XJJ7; physiological direction left-to-right; experimental; PMID:12824167, PMID:16624618, PMID:16738862, PMID:19801664)
- Caenorhabditis elegans: faah-1, Fatty acid amide hydrolase 1 (Q17449; physiological direction left-to-right; experimental; PMID:21562563); Y55D5A.3, N-acylethanolamine-hydrolyzing acid amidase (Q9GUI1; by similarity)
- Homo sapiens (Human): FAAH, Fatty-acid amide hydrolase 1 (O00519; physiological direction left-to-right; experimental; PMID:17015445, PMID:19926788); NAAA, N-acylethanolamine-hydrolyzing acid amidase (Q02083; physiological direction left-to-right; experimental; PMID:15655246, PMID:17980170, PMID:18793752, PMID:22040171, PMID:30301806, PMID:22825852); FAAH2, Fatty-acid amide hydrolase 2 (Q6GMR7; physiological direction left-to-right; experimental; PMID:17015445, PMID:19926788)
- Oryza sativa subsp. japonica (Rice): FAAH, Fatty acid amide hydrolase (Q0JFH7; physiological direction left-to-right; experimental; PMID:16624618)
- Rattus norvegicus (Rat): Naaa, N-acylethanolamine-hydrolyzing acid amidase (Q5KTC7; physiological direction left-to-right; experimental; PMID:11463796, PMID:15655246, PMID:22860206)
- Cavia porcellus (Guinea pig): NAAA, N-acylethanolamine-hydrolyzing acid amidase (H0VCJ6; physiological direction left-to-right; by similarity)
- Mus musculus (Mouse): Naaa, N-acylethanolamine-hydrolyzing acid amidase (Q9D7V9; physiological direction left-to-right; by similarity)
- Oryctolagus cuniculus (Rabbit): NAAA, N-acylethanolamine-hydrolyzing acid amidase (G1T7U7; physiological direction left-to-right; by similarity)
- Oryza sativa subsp. indica (Rice): FAAH, Fatty acid amide hydrolase (Q01N44; physiological direction left-to-right; by similarity)

Literature: PMID:12824167, PMID:22825852, PMID:17015445, PMID:15655246
